Reaction: 5-formyluracil (MNXM4866) [side 1] = 5-formyluracil (MNXM4866) [side 2]
Mass and charge balanced. Transport between compartments.
Compounds:
- 5-formyluracil (MNXM4866; chebi:80961), C5H4N2O3, charge 0, SMILES O=CC1=CNC(=O)NC1=O

The same reaction in each source database:
- ModelSEED: 5-Formyluracil [inside] = 5-Formyluracil [outside]

Names: TR_met383_c_g

Source identifiers: ModelSEED rxn32495
MetaNetX MNXR180172
